An enzyme

Reaction
* 16alpha-hydroxysteroid = 16beta-hydroxysteroid

Reactions in KEGG
* 16alpha-Hydroxysteroid <=> 16beta-Hydroxysteroid (R03228)

Substrates
* 16alpha-hydroxysteroid

Products
* 16beta-hydroxysteroid

This enzyme is 16-hydroxysteroid epimerase.
EC 5.1.99.2
Class: Isomerases > Racemases and epimerases > Acting on other compounds
Systematic name: 16-hydroxysteroid 16-epimerase

History
* EC 5.1.99.2 created 1972

References
* Dahm K et al. [Steroid epimerase--a new enzyme of estrogen metabolism] Biochim Biophys Acta 159:377-89 (1968) PMID:5657462
